UBC7 (SGD:S000004624)
GO-CAM causal activity model. Organism: Saccharomyces cerevisiae S288C.

Annotated activities:
- UBC7 acts in ERAD pathway [genetic interaction: PMID 8641272]
- UBC7 acts in fungal-type cell wall organization [genetic interaction: PMID 18971375]
- UBC7 acts in chromatin organization [mutant phenotype: PMID 15643069]
- UBC7 has protein binding; input IPA1 [physical interaction: PMID 29519818]
- UBC7 has ubiquitin-protein transferase activity [direct assay: PMID 9172777]
Other statements:
- UBC7 (located in endoplasmic reticulum membrane) [direct assay: PMID 9388185]
- UBC7 (located in endoplasmic reticulum) [high throughput direct assay: PMID 26928762]
- UBC7 (part of Doa10p ubiquitin ligase complex) [direct assay: PMID 16873065]
- UBC7 (part of Hrd1p ubiquitin ligase ERAD-L complex) [direct assay: PMID 16873065]